EC 3.4.22.15: cathepsin L (BRENDA) (part 12 of 22)

IC50 (continued):
- 0.000041 mM for S-[2-(3,4-dihydroquinolin-1(2H)-yl)-2-oxoethyl] 2-[(2S)-2-[(tert-butoxycarbonyl)amino]-3-(1H-indol-3-yl)propanoyl]hydrazinecarbothioate; Homo sapiens [Myers 2008]
- 0.000044 mM for 2-furancarbonyl-leucyl-leucyl-leucinal (pH 5.0, 37°C); Rattus norvegicus [Ito 2009]
- 0.0000465 mM for (2E)-2-[(3-bromophenyl)[3-(trifluoromethyl)phenyl]methylidene]hydrazinecarbothioamide (pH and temperature not specified in the publication); Homo sapiens [Kishore Kumar 2010]
- 0.000048 mM for morpholinylsuccinyl-leucyl-leucyl-leucinal (pH 5.0, 37°C); Rattus norvegicus [Ito 2009]
- 0.00005 mM for N-[(1-cyano-3-azetidinyl)methyl]benzenesulfonamide (IC50: 0.00005 mM); Homo sapiens [Falgueyret 2001]
- 0.000054 mM for benzyl 1-cyano-3-pyrrolidinylcarbamate (IC50: 0.000054 mM); Homo sapiens [Falgueyret 2001]
- 0.000056 mM for 1,3,5-trisbenzoylbenzene thiosemicarbazone (pH 6.0, 37°C); Homo sapiens [Parker 2015]
- 0.000056 mM for cathepsin L inhibitor 1 (thiocarbazate cathepsin L inhibitor, 20 mM sodium acetate, 1 mM EDTA, 5 mM cysteine at pH 5.5); Homo sapiens [Beavers 2008]
- 0.000056 mM for CID 16725315 (pH and temperature not specified in the publication); Homo sapiens [Shah 2010]
- 0.000056 mM for S-[2-[(2-ethylphenyl)amino]-2-oxoethyl] 2-[(2S)-2-[(tert-butoxycarbonyl)amino]-3-(1H-indol-3-yl)propanoyl]hydrazinecarbothioate; Homo sapiens [Myers 2008]
- 0.000056 mM for S-[2-[(2-ethylphenyl)amino]-2-oxoethyl] 2-[(2S)-2-[(tert-butoxycarbonyl)amino]-3-(1H-indol-3-yl)propanoyl]hydrazinecarbothioate (pH 5.5); Homo sapiens [Shah 2008]
- 0.000057 mM for acetyl-prolyl-leucyl-leucyl-leucinal (pH 5.0, 37°C); Rattus norvegicus [Ito 2009]
- 0.0000594 mM for (2E)-2-[(3-bromophenyl)(3,5-difluorophenyl)methylidene]hydrazinecarbothioamide (pH and temperature not specified in the publication); Homo sapiens [Kishore Kumar 2010]
- 0.0000632 mM for (2Z)-2-[(3-bromophenyl)(2,3,4,5-tetrafluorophenyl)methylidene]hydrazinecarbothioamide (pH and temperature not specified in the publication); Homo sapiens [Kishore Kumar 2010]
- 0.000064 mM for N-benzyl-2-cyano-4-[(1-methylpiperidin-4-yl)methoxy]-6-[(spiro[2.5]oct-6-ylmethyl)amino]pyrimidine-5-carboxamide (inhibition are determined by a fluorometric assay with recombinant Cat L); Homo sapiens [Irie 2008b]
- 0.000068 mM for (2E)-2-(6-nitro-2,3-dihydro-4H-thiochromen-4-ylidene)hydrazinecarbothioamide (pH 6.0, 37°C); Homo sapiens [Parker 2015]
- 0.0000716 mM for 1,3-bis(3-hydroxybenzoyl)-5-bromobenzene thiosemicarbazone (pH 6.0, 37°C); Homo sapiens [Parker 2015]
- 0.0000796 mM for (2E)-2-[(3-bromophenyl)(4-fluorophenyl)methylidene]hydrazinecarbothioamide (pH and temperature not specified in the publication); Homo sapiens [Kishore Kumar 2010]
- 0.00008 mM for N-(1-cyano-3-pyrrolidinyl)benzenesulfonamide (IC50: 0.00008 mM); Homo sapiens [Falgueyret 2001]
- 0.0000838 mM for (2Z)-2-[(3-bromophenyl)(2,3-difluorophenyl)methylidene]hydrazinecarbothioamide (pH and temperature not specified in the publication); Homo sapiens [Kishore Kumar 2010]
- 0.000086 mM for 6-(4-chlorobenzyl)-7-[2-(4-chlorophenyl)ethyl]-7H-pyrrolo[2,3-d]pyrimidine-2-carbonitrile (inhibition profiles are determined by a fluorometric assay with recombinant CAT L employing Z-Phe-Arg-7-amido-4-methylcoumarin as synthetic substrate); Homo sapiens [Irie 2008a]
- 0.000096 mM for (2E)-2-[[3,5-bis(trifluoromethyl)phenyl](3-bromophenyl)methylidene]hydrazinecarbothioamide (pH and temperature not specified in the publication); Homo sapiens [Kishore Kumar 2010]
- 0.000096 mM for 6-(4-chlorobenzyl)-7-(2,2-dimethylpropyl)-7H-pyrrolo[2,3-d]pyrimidine-2-carbonitrile (inhibition profiles are determined by a fluorometric assay with recombinant CAT L employing Z-Phe-Arg-7-amido-4-methylcoumarin as synthetic substrate); Homo sapiens [Irie 2008a]
- 0.0001 mM for N-benzyl-2-cyano-4-[(1-methylpiperidin-4-yl)oxy]-6-[(spiro[2.5]oct-6-ylmethyl)amino]pyrimidine-5-carboxamide (inhibition are determined by a fluorometric assay with recombinant Cat L); Homo sapiens [Irie 2008b]
- 0.00011 mM for S-(2-oxo-1-phenylpyrrolidin-3-yl) 2-[(2S)-2-[(tert-butoxycarbonyl)amino]-3-(1H-indol-3-yl)propanoyl]hydrazinecarbothioate; Homo sapiens [Myers 2008]
- 0.000114 mM for (2Z)-2-[(3-bromo-4-fluorophenyl)(3-bromophenyl)methylidene]hydrazinecarbothioamide (pH and temperature not specified in the publication); Homo sapiens [Kishore Kumar 2010]
- 0.000115 mM for S-[2-[(2-ethylphenyl)amino]-2-oxoethyl] 2-[(2S)-2-[(tert-butoxycarbonyl)amino]-3-phenylpropanoyl]hydrazinecarbothioate; Homo sapiens [Myers 2008]
- 0.000118 mM for (2E)-2-[(3-bromophenyl)(3,4,5-trifluorophenyl)methylidene]hydrazinecarbothioamide (pH and temperature not specified in the publication); Homo sapiens [Kishore Kumar 2010]
- 0.00012 mM for 2-cyano-N-methyl-4-[2-(1-methylpiperidin-4-yl)ethoxy]-6-[(spiro[2.5]oct-6-ylmethyl)amino]pyrimidine-5-carboxamide (determined by a fluorometric assay with recombinant catL employing Z-Phe-Arg-7-amido-4-methylcoumarin as synthetic substrate); Homo sapiens [Irie 2008c]
- 0.00012 mM for 2-cyano-N-methyl-4-[2-(1-methylpiperidin-4-yl)ethoxy]-6-[(spiro[2.5]oct-6-ylmethyl)amino]pyrimidine-5-carboxamide (inhibition are determined by a fluorometric assay with recombinant Cat L); Homo sapiens [Irie 2008b]
- 0.000131 mM for (2E)-2-[(3-bromophenyl)(3-chlorophenyl)methylidene]hydrazinecarbothioamide (pH and temperature not specified in the publication); Homo sapiens [Kishore Kumar 2010]
- 0.0001314 mM for (3-bromo-3'-hydroxybenzophenone) thiosemicarbazone (pH 6.0, 37°C); Homo sapiens [Parker 2015]
- 0.00015 mM for 3-[(benzyloxy)methyl]-1-cyanopyrrolidine (IC50: 0.00015 mM); Homo sapiens [Falgueyret 2001]
- 0.00015 mM for N-[(1R)-1-benzyl-2-pyrrolidin-1-ylethyl]-2-cyano-4-[(spiro[2.5]oct-6-ylmethyl)amino]pyrimidine-5-carboxamide (inhibition are determined by a fluorometric assay with recombinant Cat L); Homo sapiens [Irie 2008b]
- 0.000152 mM for (2E)-2-(6-bromo-2,3-dihydro-4H-thiochromen-4-ylidene)hydrazinecarbothioamide (pH 6.0, 37°C); Homo sapiens [Parker 2015]
- 0.000163 mM for benzyloxycarbonyl-leucyl-leucyl-leucinal (pH 5.0, 37°C); Rattus norvegicus [Ito 2009]
- 0.000164 mM for (2E)-2-(6-bromo-2,3-dihydroquinolin-4(1H)-ylidene)hydrazinecarbothioamide (pH 6.0, 37°C); Homo sapiens [Parker 2015]
- 0.00018 mM for N-(4-benzyl-1-methylpiperidin-4-yl)-2-cyano-4-[(spiro[2.5]oct-6-ylmethyl)amino]pyrimidine-5-carboxamide (inhibition are determined by a fluorometric assay with recombinant Cat L); Homo sapiens [Irie 2008b]
- 0.00022 mM for (2S,3S)-oxirane-2,3-dicarboxylic acid 2-[((S)-1-benzylcarbamoyl-2-phenyl-ethyl)-amide] 3-[[2-(4-hydroxy-phenyl)-ethyl]-amide] (at pH 5.0 and 22°C); Trypanosoma brucei [Steverding 2012]
- 0.000224 mM for (2E)-2-[(3-bromophenyl)(3-methylphenyl)methylidene]hydrazinecarbothioamide (pH and temperature not specified in the publication); Homo sapiens [Kishore Kumar 2010]
- 0.000233 mM for (2Z)-2-[(3-bromo-2-fluorophenyl)(3-bromophenyl)methylidene]hydrazinecarbothioamide (pH and temperature not specified in the publication); Homo sapiens [Kishore Kumar 2010]
- 0.00025 mM for (2E)-2-[(3-bromophenyl)(3-fluorophenyl)methylidene]hydrazinecarbothioamide (pH and temperature not specified in the publication); Homo sapiens [Kishore Kumar 2010]
- 0.00026 mM for 6-(4-chlorobenzyl)-7-(2-cyclopentylethyl)-7H-pyrrolo[2,3-d]pyrimidine-2-carbonitrile (inhibition profiles are determined by a fluorometric assay with recombinant CAT L employing Z-Phe-Arg-7-amido-4-methylcoumarin as synthetic substrate); Homo sapiens [Irie 2008a]
- 0.00027 mM for N-benzyl-2-cyano-4-[2-(1-methylpiperidin-4-yl)ethoxy]-6-[(spiro[2.5]oct-6-ylmethyl)amino]pyrimidine-5-carboxamide (inhibition are determined by a fluorometric assay with recombinant Cat L); Homo sapiens [Irie 2008b]
- 0.000276 mM for 2-cyano-N-methyl-4-[(1-methylpiperidin-4-yl)methoxy]-6-[(spiro[4.5]dec-8-ylmethyl)amino]pyrimidine-5-carboxamide (determined by a fluorometric assay with recombinant catL employing Z-Phe-Arg-7-amido-4-methylcoumarin as synthetic substrate); Homo sapiens [Irie 2008c]
- 0.00028 mM for 5-bromo-4-[2-(1-methylpiperidin-4-yl)ethoxy]-6-[(spiro[2.5]oct-6-ylmethyl)amino]pyrimidine-2-carbonitrile (inhibition are determined by a fluorometric assay with recombinant Cat L); Homo sapiens [Irie 2008b]
- 0.0003 mM for 2-cyano-4-[[1-(2-hydroxyethyl)piperidin-4-yl]methoxy]-N-methyl-6-[(spiro[3.5]non-7-ylmethyl)amino]pyrimidine-5-carboxamide (determined by a fluorometric assay with recombinant catL employing Z-Phe-Arg-7-amido-4-methylcoumarin as synthetic substrate); Homo sapiens [Irie 2008c]
- 0.00032 mM for 6-(4-chlorobenzyl)-7-(2-cyclohexylethyl)-7H-pyrrolo[2,3-d]pyrimidine-2-carbonitrile (inhibition profiles are determined by a fluorometric assay with recombinant CAT L employing Z-Phe-Arg-7-amido-4-methylcoumarin as synthetic substrate); Homo sapiens [Irie 2008a]
- 0.000327 mM for (2E)-2-[(3-bromophenyl)(4-chlorophenyl)methylidene]hydrazinecarbothioamide (pH and temperature not specified in the publication); Homo sapiens [Kishore Kumar 2010]
- 0.00033 mM for 2-cyano-N-methyl-4-[[1-(1-methylethyl)piperidin-4-yl]methoxy]-6-[(spiro[3.5]non-7-ylmethyl)amino]pyrimidine-5-carboxamide (determined by a fluorometric assay with recombinant catL employing Z-Phe-Arg-7-amido-4-methylcoumarin as synthetic substrate); Homo sapiens [Irie 2008c]
- 0.00034 mM for 1,3-bis(4-hydroxybenzoyl)benzene thiosemicarbazone (pH 6.0, 37°C); Homo sapiens [Parker 2015]
- 0.00035 mM for N-[(1-cyano-3-pyrrolidinyl)methyl]benzenesulfonamide (IC50: 0.00035 mM); Homo sapiens [Falgueyret 2001]
- 0.00036 mM for 2-cyano-N-methyl-4-[(1-methylpiperidin-4-yl)methoxy]-6-[(spiro[3.5]non-7-ylmethyl)amino]pyrimidine-5-carboxamide (determined by a fluorometric assay with recombinant catL employing Z-Phe-Arg-7-amido-4-methylcoumarin as synthetic substrate); Homo sapiens [Irie 2008c]
- 0.00037 mM for 6-(4-chlorobenzyl)-7-(cyclohexylmethyl)-7H-pyrrolo[2,3-d]pyrimidine-2-carbonitrile (inhibition profiles are determined by a fluorometric assay with recombinant CAT L employing Z-Phe-Arg-7-amido-4-methylcoumarin as synthetic substrate); Homo sapiens [Irie 2008a]
- 0.0004 mM for 2-cyano-4-[(2-cyclopentylethyl)amino]-N-methyl-6-[(1-methylpiperidin-4-yl)methoxy]pyrimidine-5-carboxamide (determined by a fluorometric assay with recombinant catL employing Z-Phe-Arg-7-amido-4-methylcoumarin as synthetic substrate); Homo sapiens [Irie 2008c]
- 0.000415 mM for (2E)-2-[(3-bromophenyl)(3,5-dichlorophenyl)methylidene]hydrazinecarbothioamide (pH and temperature not specified in the publication); Homo sapiens [Kishore Kumar 2010]
- 0.000426 mM for 2-cyano-4-[(1,4-dioxaspiro[4.5]dec-8-ylmethyl)amino]-N-methyl-6-[(1-methylpiperidin-4-yl)methoxy]pyrimidine-5-carboxamide (determined by a fluorometric assay with recombinant catL employing Z-Phe-Arg-7-amido-4-methylcoumarin as synthetic substrate); Homo sapiens [Irie 2008c]
- 0.00043 mM for 1-cyanoazetidine (IC50: 0.00043 mM); Homo sapiens [Falgueyret 2001]
- 0.00043 mM for agathisflavone (pH 6.5, 25°C); Leishmania mexicana [de Sousa 2015]
- 0.00044 mM for 2-cyano-N-methyl-4-[2-(1-methylpiperidin-4-yl)ethoxy]-6-[(spiro[3.5]non-7-ylmethyl)amino]pyrimidine-5-carboxamide (determined by a fluorometric assay with recombinant catL employing Z-Phe-Arg-7-amido-4-methylcoumarin as synthetic substrate); Homo sapiens [Irie 2008c]
- 0.00045 mM for 1,3-dihydro-pyrrolo[3,4-b]quinoline-2-carbonitrile (IC50: 0.00045 mM); Homo sapiens [Falgueyret 2001]
- 0.00046 mM for 2-cyano-N-methyl-4-(piperidin-4-ylmethoxy)-6-[(spiro[3.5]non-7-ylmethyl)amino]pyrimidine-5-carboxamide (determined by a fluorometric assay with recombinant catL employing Z-Phe-Arg-7-amido-4-methylcoumarin as synthetic substrate); Homo sapiens [Irie 2008c]
- 0.00047 mM for 4-[5-(4-[[2-(4-aminophenyl)-1H-benzimidazol-6-yl]oxy]phenoxy)-1H-benzimidazol-2-yl]aniline (pH 5.5, 25°C); Trypanosoma brucei rhodesiense [Jefferson 2016]
- 0.00048 mM for 2-cyano-N-[(1R)-2-pyridin-2-yl-1-(pyrrolidin-1-ylmethyl)ethyl]-4-[(spiro[2.5]oct-6-ylmethyl)amino]pyrimidine-5-carboxamide (inhibition are determined by a fluorometric assay with recombinant Cat L); Homo sapiens [Irie 2008b]
- 0.0005 mM for LLLTR-NH2 (IC50: 0.0005 mM); Homo sapiens [Brinker 2000]
- 0.00051 mM for 2-cyano-N-(1-methyl-4-phenylpiperidin-4-yl)-4-[(spiro[2.5]oct-6-ylmethyl)amino]pyrimidine-5-carboxamide (inhibition are determined by a fluorometric assay with recombinant Cat L); Homo sapiens [Irie 2008b]
- 0.000521 mM for (2E)-2-[(3-bromophenyl)[4-(trifluoromethyl)phenyl]methylidene]hydrazinecarbothioamide (pH and temperature not specified in the publication); Homo sapiens [Kishore Kumar 2010]
- 0.00056 mM for 4-(4-[8-[2-(4-hydroxyphenyl)-4-phenyl-1H-imidazol-5-yl]dibenzo[b,d]furan-2-yl]-5-phenyl-1H-imidazol-2-yl)phenol (pH 5.5, 25°C); Trypanosoma brucei rhodesiense [Jefferson 2016]
- 0.000574 mM for (2E)-2-(6-bromo-1,1-dioxido-2,3-dihydro-4H-thiochromen-4-ylidene)hydrazinecarbothioamide (pH 6.0, 37°C); Homo sapiens [Parker 2015]
- 0.0006 mM for RKLLW-NH2 (IC50: 0.0006 mM); Homo sapiens [Brinker 2000]
- 0.00061 mM for (2Z)-2-[(3-bromophenyl)(2,6-difluorophenyl)methylidene]hydrazinecarbothioamide (pH and temperature not specified in the publication); Homo sapiens [Kishore Kumar 2010]
- 0.00065 mM for N-[(1-cyano-3-azetidinyl)methyl]benzamide (IC50: 0.00065 mM); Homo sapiens [Falgueyret 2001]
- 0.000654 mM for 1,3-bis(3-methylbenzoyl)benzene thisosemicarbazone (pH 6.0, 37°C); Homo sapiens [Parker 2015]
- 0.0007 mM for 2-cyano-N-[(1-methyl-4-phenylpiperidin-4-yl)methyl]-4-[(spiro[2.5]oct-6-ylmethyl)amino]pyrimidine-5-carboxamide (inhibition are determined by a fluorometric assay with recombinant Cat L); Homo sapiens [Irie 2008b]
- 0.00078 mM for 2-cyano-4-(cyclohexylmethoxy)-N-(2-phenylethyl)pyrimidine-5-carboxamide (inhibition are determined by a fluorometric assay with recombinant Cat L); Homo sapiens [Irie 2008b]
- 0.00079 mM for 7-(2-cyclohexylethyl)-6-[(pyridin-2-yloxy)methyl]-7H-pyrrolo[2,3-d]pyrimidine-2-carbonitrile (inhibition profiles are determined by a fluorometric assay with recombinant CAT K employing Z-Phe-Arg-7-amido-4-methylcoumarin as synthetic substrate); Homo sapiens [Irie 2008a]
- 0.0008 mM for LFLTR-NH2 (IC50: 0.0008 mM); Homo sapiens [Brinker 2000]
- 0.0008 mM for RKLWL-NH2 (IC50: 0.0008 mM); Homo sapiens [Brinker 2000]
- 0.00084 mM for 2-cyano-N-[5-[(1-methylpiperidin-4-yl)oxy]biphenyl-2-yl]-4-[(spiro[2.5]oct-6-ylmethyl)amino]pyrimidine-5-carboxamide (inhibition are determined by a fluorometric assay with recombinant Cat L); Homo sapiens [Irie 2008b]
- 0.00084 mM for 6-(4-chlorobenzyl)-7-(2-cycloheptylethyl)-7H-pyrrolo[2,3-d]pyrimidine-2-carbonitrile (inhibition profiles are determined by a fluorometric assay with recombinant CAT L employing Z-Phe-Arg-7-amido-4-methylcoumarin as synthetic substrate); Homo sapiens [Irie 2008a]
- 0.00084 mM for N-[(1R)-1-benzyl-2-pyrrolidin-1-ylpropyl]-2-cyano-4-[(spiro[2.5]oct-6-ylmethyl)amino]pyrimidine-5-carboxamide (inhibition are determined by a fluorometric assay with recombinant Cat L); Homo sapiens [Irie 2008b]
- 0.00085 mM for N-(1-cyano-3-pyrrolidinyl)[1,1'-biphenyl]-4-carboxamide (IC50: 0.00085 mM); Homo sapiens [Falgueyret 2001]
- 0.00087 mM for 4-[2-(1-methylpiperidin-4-yl)ethoxy]-6-[(spiro[2.5]oct-6-ylmethyl)amino]pyrimidine-2-carbonitrile (inhibition are determined by a fluorometric assay with recombinant Cat L); Homo sapiens [Irie 2008b]
- 0.00089 mM for 4,4'-[methanediylbis(1H-benzimidazole-5,2-diyl)]dianiline (pH 5.5, 25°C); Trypanosoma brucei rhodesiense [Jefferson 2016]
- 0.0011 mM for 2-cyano-4-(cyclohexylamino)-N-(2-phenylethyl)pyrimidine-5-carboxamide (inhibition are determined by a fluorometric assay with recombinant Cat L); Homo sapiens [Irie 2008b]
- 0.0011 mM for bis[2-(4-aminophenyl)-1H-benzimidazol-5-yl]methanone (pH 5.5, 25°C); Trypanosoma brucei rhodesiense [Jefferson 2016]
- 0.0012 mM for 2-cyano-4-(2-hydroxyethoxy)-N-methyl-6-[(spiro[3.5]non-7-ylmethyl)amino]pyrimidine-5-carboxamide (determined by a fluorometric assay with recombinant catL employing Z-Phe-Arg-7-amido-4-methylcoumarin as synthetic substrate); Homo sapiens [Irie 2008c]
- 0.00139 mM for 2-cyano-N-methyl-4-[(spiro[3.5]non-7-ylmethyl)amino]-6-[(2,2,6,6-tetramethylpiperidin-4-yl)oxy]pyrimidine-5-carboxamide (determined by a fluorometric assay with recombinant catL employing Z-Phe-Arg-7-amido-4-methylcoumarin as synthetic substrate); Homo sapiens [Irie 2008c]
- 0.0015 mM for N-[(1S)-1-benzyl-2-pyrrolidin-1-ylethyl]-2-cyano-4-[(spiro[2.5]oct-6-ylmethyl)amino]pyrimidine-5-carboxamide (inhibition are determined by a fluorometric assay with recombinant Cat L); Homo sapiens [Irie 2008b]
- 0.001522 mM for 1,3-bis(4-bromobenzoyl)benzene thiosemicarbazone (pH 6.0, 37°C); Homo sapiens [Parker 2015]
- 0.00161 mM for (2Z)-2-[(3-bromophenyl)(2-chlorophenyl)methylidene]hydrazinecarbothioamide (pH and temperature not specified in the publication); Homo sapiens [Kishore Kumar 2010]
- 0.00175 mM for N-(1-cyano-3-pyrrolidinyl)benzamide (IC50: 0.00175 mM); Homo sapiens [Falgueyret 2001]
- 0.00178 mM for 4-[(E)-benzylideneamino]-N-[4-[6-([4-[(E)-benzylideneamino]benzoyl]amino)-1H-benzimidazol-2-yl]phenyl]benzamide (pH 5.5, 25°C); Trypanosoma brucei rhodesiense [Jefferson 2016]
- 0.00193 mM for 4-[5-(4-[[2-(4-aminophenyl)-1H-benzimidazol-6-yl]oxy]phenoxy)-1H-benzimidazol-2-yl]aniline (pH 7.4, 37°C); Trypanosoma brucei brucei [Jefferson 2016]
- 0.002 mM for 2-cyano-4-[(cyclohexylmethyl)(methyl)amino]-N-(2-phenylethyl)pyrimidine-5-carboxamide (inhibition are determined by a fluorometric assay with recombinant Cat L); Homo sapiens [Irie 2008b]
- 0.00215 mM for 4-amino-N-(4-[6-[(4-aminobenzoyl)amino]-1H-benzimidazol-2-yl]phenyl)benzamide (pH 5.5, 25°C); Trypanosoma brucei rhodesiense [Jefferson 2016]
- 0.00216 mM for (2E)-2-[(3-bromophenyl)(4-methylphenyl)methylidene]hydrazinecarbothioamide (pH and temperature not specified in the publication); Homo sapiens [Kishore Kumar 2010]
- 0.0022 mM for tetrahydrorobustaflavone (pH 6.5, 25°C); Leishmania mexicana [de Sousa 2015]
- 0.00222 mM for (2Z)-2-[(4-bromophenyl)(2-fluorophenyl)methylidene]hydrazinecarbothioamide (pH and temperature not specified in the publication); Homo sapiens [Kishore Kumar 2010]
- 0.00222 mM for (4-bromo-2'-fluoro-3'-hydroxybenzophenone) thiosemicarbazone (pH 6.0, 37°C); Homo sapiens [Parker 2015]
- 0.0023 mM for 6-[[4-(4-acetylpiperazin-1-yl)phenoxy]methyl]-7-(2-cyclopentylethyl)-7H-pyrrolo[2,3-d]pyrimidine-2-carbonitrile (with Z-Phe-Arg-7-amido-4-methylcoumarin as substrate); Homo sapiens [Irie 2008d]
- 0.00236 mM for 2,6-dimethoxy-4-[4-(4-phenoxyphenyl)-5-phenyl-1H-imidazol-2-yl]phenol (pH 5.5, 25°C); Trypanosoma brucei rhodesiense [Jefferson 2016]
- 0.0024 mM for 3-(hydroxyimino)oleanolic acid (at pH 5.5 and 37°C); Homo sapiens [Ramalho 2014]
- 0.00241 mM for 2-(3,4-dimethoxyphenyl)-5-phenyl-4-[4-(phenylsulfanyl)phenyl]-1H-imidazole (pH 5.5, 25°C); Trypanosoma brucei rhodesiense [Jefferson 2016]
- 0.00246 mM for (2E)-2-[(2-fluorophenyl)(4-fluorophenyl)methylidene]hydrazinecarbothioamide (pH and temperature not specified in the publication); Homo sapiens [Kishore Kumar 2010]
- 0.0025 mM for 4-[(1-acetylpiperidin-4-yl)methoxy]-2-cyano-N-methyl-6-[(spiro[3.5]non-7-ylmethyl)amino]pyrimidine-5-carboxamide (determined by a fluorometric assay with recombinant catL employing Z-Phe-Arg-7-amido-4-methylcoumarin as synthetic substrate); Homo sapiens [Irie 2008c]
- 0.0026 mM for (2Z)-2-[(2-bromophenyl)(3-bromophenyl)methylidene]hydrazinecarbothioamide (pH and temperature not specified in the publication); Homo sapiens [Kishore Kumar 2010]
- 0.0026 mM for 3-(hydroxyimino)masticadienoic acid (at pH 5.5 and 37°C); Homo sapiens [Ramalho 2014]
- 0.00283 mM for N-[4-(5-benzoyl-1H-benzimidazol-2-yl)phenyl]-2-chlorobenzamide (pH 7.4, 37°C); Trypanosoma brucei brucei [Jefferson 2016]
- 0.00304 mM for N-[4-(1H-benzimidazol-2-yl)phenyl]-2,2-diphenylacetamide (pH 5.5, 25°C); Trypanosoma brucei rhodesiense [Jefferson 2016]
- 0.00332 mM for (2E)-2-[(4-bromophenyl)(4-fluorophenyl)methylidene]hydrazinecarbothioamide (pH and temperature not specified in the publication); Homo sapiens [Kishore Kumar 2010]
- 0.00338 mM for 5-phenyl-4-[4-(phenylsulfanyl)phenyl]-2-(2,4,5-trimethoxyphenyl)-1H-imidazole (pH 5.5, 25°C); Trypanosoma brucei rhodesiense [Jefferson 2016]
- 0.00378 mM for 3-oxo-urs-12-en-28-oic acid (pH 6.5, 25°C); Leishmania mexicana [de Sousa 2015]
- 0.004 mM for 1-cyanopyrrolidine (IC50: 0.004 mM); Homo sapiens [Falgueyret 2001]
- 0.00457 mM for (2E)-2-[(4-bromophenyl)(4-methylphenyl)methylidene]hydrazinecarbothioamide (pH and temperature not specified in the publication); Homo sapiens [Kishore Kumar 2010]
- 0.00487 mM for 2-[bis(3-fluorophenyl)methylidene]hydrazinecarbothioamide (pH and temperature not specified in the publication); Homo sapiens [Kishore Kumar 2010]
- 0.005117 mM for 1,3-bis(4-methoxybenzoyl)benzene thiosemicarbazone (pH 6.0, 37°C); Homo sapiens [Parker 2015]
- 0.0052 mM for 6-[[4-(4-acetylpiperazin-1-yl)phenoxy]methyl]-7-(2-cyclohexylethyl)-7H-pyrrolo[2,3-d]pyrimidine-2-carbonitrile (with Z-Phe-Arg-7-amido-4-methylcoumarin as substrate); Homo sapiens [Irie 2008d]
- 0.0058 mM for 4,4'-[methanediylbis(1H-benzimidazole-5,2-diyl)]dianiline (pH 7.4, 37°C); Trypanosoma brucei brucei [Jefferson 2016]
- 0.0062 mM for 6-[[4-(4-acetylpiperazin-1-yl)phenoxy]methyl]-7-[2-(4,4-difluorocyclohexyl)ethyl]-7H-pyrrolo[2,3-d]pyrimidine-2-carbonitrile (with Z-Phe-Arg-7-amido-4-methylcoumarin as substrate); Homo sapiens [Irie 2008d]
- 0.0065 mM for 3-epiursolic acid (at pH 5.5 and 37°C); Homo sapiens [Ramalho 2014]
- 0.0068 mM for 6-[[4-(4-acetylpiperazin-1-yl)-2-fluorophenoxy]methyl]-7-(2-cyclohexylethyl)-7H-pyrrolo[2,3-d]pyrimidine-2-carbonitrile (with Z-Phe-Arg-7-amido-4-methylcoumarin as substrate); Homo sapiens [Irie 2008d]
- 0.0072 mM for 3-hydroxyolean-12-en-28-oic acid (at pH 5.5 and 37°C); Homo sapiens [Ramalho 2014]
- 0.0082 mM for (13alpha,17alpha,20S,24Z)-3-hydroxylanosta-7,24-dien-26-oic acid (at pH 5.5 and 37°C); Homo sapiens [Ramalho 2014]
- 0.0083 mM for 3-oxours-12-en-28-oic acid (at pH 5.5 and 37°C); Homo sapiens [Ramalho 2014]
- 0.00893 mM for 2-[cyclohexyl(methyl)amino]-4H-3,1-benzothiazin-4-one (37°C, pH 6.0); Homo sapiens [Haecker 2009]
- 0.0091 mM for (13alpha,17alpha,20S,24Z)-3-oxolanosta-7,24-dien-26-oic acid (at pH 5.5 and 37°C); Homo sapiens [Ramalho 2014]
- 0.0097 mM for (3E)-3-(carboxymethylidene)olean-12-en-28-oic acid (at pH 5.5 and 37°C); Homo sapiens [Ramalho 2014]
- 0.00981 mM for 4-[4-(5,5-dioxidodibenzo[b,d]thiophen-2-yl)-5-phenyl-1H-imidazol-2-yl]-2,6-dimethoxyphenol (pH 7.4, 37°C); Trypanosoma brucei brucei [Jefferson 2016]
- 0.01 mM for (2-fluorobenzophenone) thiosemicarbazone (above, pH 6.0, 37°C); Homo sapiens [Parker 2015]
- 0.01 mM for (2E)-2-[(3-bromophenyl)(4-bromophenyl)methylidene]hydrazinecarbothioamide (IC50 above 0.01 mM, pH and temperature not specified in the publication); Homo sapiens [Kishore Kumar 2010]
- 0.01 mM for (2E)-2-[(4-bromophenyl)(4-chlorophenyl)methylidene]hydrazinecarbothioamide (IC50 above 0.01 mM, pH and temperature not specified in the publication); Homo sapiens [Kishore Kumar 2010]
- 0.01 mM for (2E)-2-[(4-bromophenyl)[4-(trifluoromethyl)phenyl]methylidene]hydrazinecarbothioamide (IC50 above 0.01 mM, pH and temperature not specified in the publication); Homo sapiens [Kishore Kumar 2010]
- 0.01 mM for (2E)-2-[6-(propan-2-yloxy)-2,3-dihydro-4H-thiochromen-4-ylidene]hydrazinecarbothioamide (above, pH 6.0, 37°C); Homo sapiens [Parker 2015]
- 0.01 mM for (2Z)-2-[(2-bromophenyl)(4-bromophenyl)methylidene]hydrazinecarbothioamide (IC50 above 0.01 mM, pH and temperature not specified in the publication); Homo sapiens [Kishore Kumar 2010]
- 0.01 mM for (2Z)-2-[(2-fluorophenyl)(phenyl)methylidene]hydrazinecarbothioamide (IC50 above 0.01 mM, pH and temperature not specified in the publication); Homo sapiens [Kishore Kumar 2010]
- 0.01 mM for (2Z)-2-[(3-bromophenyl)(2-methylphenyl)methylidene]hydrazinecarbothioamide (IC50 above 0.01 mM, pH and temperature not specified in the publication); Homo sapiens [Kishore Kumar 2010]
- 0.01 mM for (3-hydroxybenzophenone) thiosemicarbazone (above, pH 6.0, 37°C); Homo sapiens [Parker 2015]
- 0.01 mM for 1,3-bis(3-bromobenzoyl)-5-hydroxybenzene thiosemicarbazone (pH 6.0, 37°C); Homo sapiens [Parker 2015]
- 0.01 mM for 1,3-bis(4-bromobenzoyl)benzene bis-thiosemicarbazone (above, pH 6.0, 37°C); Homo sapiens [Parker 2015]
- 0.01 mM for 1,3-bis(4-isopropoxybenzoyl)benzene thiosemicarbazone (above, pH 6.0, 37°C); Homo sapiens [Parker 2015]
- 0.01 mM for 2-[bis(3-bromophenyl)methylidene]-N-ethylhydrazinecarbothioamide (IC50 above 0.01 mM, pH and temperature not specified in the publication); Homo sapiens [Kishore Kumar 2010]
- 0.01 mM for 2-[bis(3-bromophenyl)methylidene]-N-phenylhydrazinecarbothioamide (IC50 above 0.01 mM, pH and temperature not specified in the publication); Homo sapiens [Kishore Kumar 2010]
- 0.01 mM for 2-[bis(4-bromophenyl)methylidene]hydrazinecarbothioamide (IC50 above 0.01 mM, pH and temperature not specified in the publication); Homo sapiens [Kishore Kumar 2010]
- 0.01 mM for 2-[bis(4-fluorophenyl)methylidene]hydrazinecarbothioamide (IC50 above 0.01 mM, pH and temperature not specified in the publication); Homo sapiens [Kishore Kumar 2010]
- 0.01 mM for benzophenone thiosemicarbazone (above, pH 6.0, 37°C); Homo sapiens [Parker 2015]
- 0.01 mM for N-benzyl-2-[bis(3-bromophenyl)methylidene]hydrazinecarbothioamide (IC50 above 0.01 mM, pH and temperature not specified in the publication); Homo sapiens [Kishore Kumar 2010]
- 0.01035 mM for 1,3-bis(3-bromobenzoyl)-5-bromobenzene thiosemicarbazone (pH 6.0, 37°C); Homo sapiens [Parker 2015]
- 0.0115 mM for N-[(1-cyano-2-pyrrolidinyl)methyl]benzenesulfonamide (IC50: 0.0115 mM); Homo sapiens [Falgueyret 2001]
- 0.01179 mM for 4-(4-[8-[2-(4-hydroxyphenyl)-4-phenyl-1H-imidazol-5-yl]dibenzo[b,d]furan-2-yl]-5-phenyl-1H-imidazol-2-yl)phenol (pH 7.4, 37°C); Trypanosoma brucei brucei [Jefferson 2016]
- 0.0123 mM for (3E)-3-(carboxymethylidene)urs-12-en-28-oic acid (at pH 5.5 and 37°C); Homo sapiens [Ramalho 2014]
- 0.01293 mM for 2-(1,3-benzodioxol-5-yl)-5-phenyl-4-[4-(phenylsulfanyl)phenyl]-1H-imidazole (pH 7.4, 37°C); Trypanosoma brucei brucei [Jefferson 2016]
- 0.014 mM for RKLWD-NH2 (IC50: 0.014 mM); Homo sapiens [Brinker 2000]
- 0.0147 mM for 3-oxoolean-12-en-28-oic acid (at pH 5.5 and 37°C); Homo sapiens [Ramalho 2014]
- 0.01475 mM for 2-(4-methoxyphenyl)-5-phenyl-4-[4-(phenylsulfanyl)phenyl]-1H-imidazole (pH 7.4, 37°C); Trypanosoma brucei brucei [Jefferson 2016]
- 0.01706 mM for 5-phenyl-4-[4-(phenylsulfanyl)phenyl]-2-(3,4,5-trimethoxyphenyl)-1H-imidazole (pH 7.4, 37°C); Trypanosoma brucei brucei [Jefferson 2016]
- 0.01749 mM for 4-[5-phenyl-4-[4-(phenylsulfanyl)phenyl]-1H-imidazol-2-yl]phenol (pH 7.4, 37°C); Trypanosoma brucei brucei [Jefferson 2016]
- 0.01803 mM for quercetin (pH 6.5, 25°C); Leishmania mexicana [de Sousa 2015]
- 0.01831 mM for 5-phenyl-4-[4-(phenylsulfanyl)phenyl]-2-(2,4,5-trimethoxyphenyl)-1H-imidazole (pH 7.4, 37°C); Trypanosoma brucei brucei [Jefferson 2016]
- 0.01932 mM for 2-(acetylamino)-N-[4-(6-[[2-(acetylamino)benzoyl]amino]-1H-benzimidazol-2-yl)phenyl]benzamide (pH 7.4, 37°C); Trypanosoma brucei brucei [Jefferson 2016]
- 0.02 mM for 2,6-dimethoxy-4-[4-(4-phenoxyphenyl)-5-phenyl-1H-imidazol-2-yl]phenol (above, pH 7.4, 37°C); Trypanosoma brucei brucei [Jefferson 2016]
- 0.02 mM for 2,6-dimethoxy-4-[5-phenyl-4-[4-(phenylsulfanyl)phenyl]-1H-imidazol-2-yl]phenol (above, pH 5.5, 25°C); Trypanosoma brucei rhodesiense [Jefferson 2016]
- 0.02 mM for 2,6-dimethoxy-4-[5-phenyl-4-[4-(phenylsulfanyl)phenyl]-1H-imidazol-2-yl]phenol (above, pH 7.4, 37°C); Trypanosoma brucei brucei [Jefferson 2016]
- 0.02 mM for 2-(1,3-benzodioxol-5-yl)-5-phenyl-4-[4-(phenylsulfanyl)phenyl]-1H-imidazole (above, pH 5.5, 25°C); Trypanosoma brucei rhodesiense [Jefferson 2016]
- 0.02 mM for 2-(4-methoxyphenyl)-4-[8-[2-(4-methoxyphenyl)-4-phenyl-1H-imidazol-5-yl]dibenzo[b,d]furan-2-yl]-5-phenyl-1H-imidazole (above, pH 5.5, 25°C); Trypanosoma brucei rhodesiense [Jefferson 2016]
- 0.02 mM for 2-(4-methoxyphenyl)-4-[8-[2-(4-methoxyphenyl)-4-phenyl-1H-imidazol-5-yl]dibenzo[b,d]furan-2-yl]-5-phenyl-1H-imidazole (above, pH 7.4, 37°C); Trypanosoma brucei brucei [Jefferson 2016]
- 0.02 mM for 2-(4-methoxyphenyl)-5-phenyl-4-[4-(phenylsulfanyl)phenyl]-1H-imidazole (above, pH 5.5, 25°C); Trypanosoma brucei rhodesiense [Jefferson 2016]
- 0.02 mM for 2-(acetylamino)-N-[4-(6-[[2-(acetylamino)benzoyl]amino]-1H-benzimidazol-2-yl)phenyl]benzamide (above, pH 5.5, 25°C); Trypanosoma brucei rhodesiense [Jefferson 2016]
- 0.02 mM for 2-(furan-2-yl)-4-[8-[2-(furan-2-yl)-4-phenyl-1H-imidazol-5-yl]dibenzo[b,d]furan-2-yl]-5-phenyl-1H-imidazole (above, pH 5.5, 25°C); Trypanosoma brucei rhodesiense [Jefferson 2016]
- 0.02 mM for 2-(furan-2-yl)-4-[8-[2-(furan-2-yl)-4-phenyl-1H-imidazol-5-yl]dibenzo[b,d]furan-2-yl]-5-phenyl-1H-imidazole (above, pH 7.4, 37°C); Trypanosoma brucei brucei [Jefferson 2016]
- 0.02 mM for 4-(4-[8-[2-(4-carboxyphenyl)-4-phenyl-1H-imidazol-5-yl]dibenzo[b,d]furan-2-yl]-5-phenyl-1H-imidazol-2-yl)benzoic acid (above, pH 5.5, 25°C); Trypanosoma brucei rhodesiense [Jefferson 2016]
- 0.02 mM for 4-(4-[8-[2-(4-carboxyphenyl)-4-phenyl-1H-imidazol-5-yl]dibenzo[b,d]furan-2-yl]-5-phenyl-1H-imidazol-2-yl)benzoic acid (above, pH 7.4, 37°C); Trypanosoma brucei brucei [Jefferson 2016]
- 0.02 mM for 4-[(E)-benzylideneamino]-N-[4-[6-([4-[(E)-benzylideneamino]benzoyl]amino)-1H-benzimidazol-2-yl]phenyl]benzamide (above, pH 7.4, 37°C); Trypanosoma brucei brucei [Jefferson 2016]
- 0.02 mM for 4-[4-(5,5-dioxidodibenzo[b,d]thiophen-2-yl)-5-phenyl-1H-imidazol-2-yl]-2,6-dimethoxyphenol (above, pH 5.5, 25°C); Trypanosoma brucei rhodesiense [Jefferson 2016]
- 0.02 mM for 4-[5-phenyl-4-[4-(phenylsulfanyl)phenyl]-1H-imidazol-2-yl]phenol (above, pH 5.5, 25°C); Trypanosoma brucei rhodesiense [Jefferson 2016]
- 0.02 mM for 4-[8-(2,4-diphenyl-1H-imidazol-5-yl)dibenzo[b,d]furan-2-yl]-2,5-diphenyl-1H-imidazole) (above, pH 5.5, 25°C); Trypanosoma brucei rhodesiense [Jefferson 2016]
- 0.02 mM for 4-[8-(2,4-diphenyl-1H-imidazol-5-yl)dibenzo[b,d]furan-2-yl]-2,5-diphenyl-1H-imidazole) (above, pH 7.4, 37°C); Trypanosoma brucei brucei [Jefferson 2016]
- 0.02 mM for 4-amino-N-(4-[6-[(4-aminobenzoyl)amino]-1H-benzimidazol-2-yl]phenyl)benzamide (above, pH 7.4, 37°C); Trypanosoma brucei brucei [Jefferson 2016]
- 0.02 mM for 5-phenyl-4-[4-(phenylsulfanyl)phenyl]-2-(3,4,5-trimethoxyphenyl)-1H-imidazole (above, pH 5.5, 25°C); Trypanosoma brucei rhodesiense [Jefferson 2016]
- 0.02 mM for bis[2-(4-aminophenyl)-1H-benzimidazol-5-yl]methanone (above, pH 7.4, 37°C); Trypanosoma brucei brucei [Jefferson 2016]
- 0.02 mM for N-[4-(1H-benzimidazol-2-yl)phenyl]-2,2-diphenylacetamide (above, pH 7.4, 37°C); Trypanosoma brucei brucei [Jefferson 2016]
- 0.02 mM for N-[4-(5-benzoyl-1H-benzimidazol-2-yl)phenyl]-2-chlorobenzamide (above, pH 5.5, 25°C); Trypanosoma brucei rhodesiense [Jefferson 2016]
- 0.02002 mM for 2-(3,4-dimethoxyphenyl)-5-phenyl-4-[4-(phenylsulfanyl)phenyl]-1H-imidazole (pH 7.4, 37°C); Trypanosoma brucei brucei [Jefferson 2016]
- 0.023 mM for N-[(1-cyano-2-pyrrolidinyl)methyl]benzamide (IC50: 0.023 mM); Homo sapiens [Falgueyret 2001]
- 0.033 mM for S-{2-[(2-ethylphenyl)amino]-2-oxoethyl} 2-[(2R)-2-[(tert-butoxycarbonyl)amino]-3-(1H-indol-3-yl)propanoyl]hydrazinecarbothioate (thiocarbazate cathepsin L inhibitor, 1 mM EDTA, 5 mM cysteine at pH 5.5); Homo sapiens [Beavers 2008]
- 0.0386 mM for methyl 5-acetyloxy-dinaphtho[1,2-2'3']furan-7,12-dione-6-carboxylate (pH 5.5, 22°C); Homo sapiens [Park 2009]
- 0.0395 mM for 3-hydroxyurs-12-en-28-oic acid (at pH 5.5 and 37°C); Homo sapiens [Ramalho 2014]
- 0.0402 mM for 2-(furan-2-yl)-4-[8-[2-(furan-2-yl)-4-phenyl-1H-imidazol-5-yl]dibenzo[b,d]furan-2-yl]-5-phenyl-1H-imidazole (pH 7.4, 37°C); Homo sapiens [Jefferson 2016]
- 0.0616 mM for methyl 5-hydroxy-dinaphtho[1,2-2'3']furan-7,12-dione-6-carboxylate (pH 5.5, 22°C); Homo sapiens [Park 2009]
- 0.0621 mM for 4-(4-[8-[2-(4-hydroxyphenyl)-4-phenyl-1H-imidazol-5-yl]dibenzo[b,d]furan-2-yl]-5-phenyl-1H-imidazol-2-yl)phenol (pH 7.4, 37°C); Homo sapiens [Jefferson 2016]

References:
[Brinker 2000] Brinker, A.; Weber, E.; Stoll, D.; Voigt, J.; Muller, A.; Sewald, N.; Jung, G.; Wiesmuller, K.H.; Bohley, P. Highly potent inhibitors of human cathepsin L identified by screening combinatorial pentapeptide amide collections (2000), Eur. J. Biochem., 267, 5085-5092.
[Falgueyret 2001] Falgueyret, J.P.; Oballa, R.M.; Okamoto, O.; Wesolowski, G.; Aubin, Y.; Rydzewski, R.M.; Prasit, P.; Riendeau, D.; Rodan, S.B.; Percival, M.D. Novel, nonpeptidic cyanamides as potent and reversible inhibitors of human cathepsins K and L (2001), J. Med. Chem., 44, 94-104.
[Myers 2008] Myers, M.C.; Shah, P.P.; Beavers, M.P.; Napper, A.D.; Diamond, S.L.; Smith, A.B.; Huryn, D.M. Design, synthesis, and evaluation of inhibitors of cathepsin L: Exploiting a unique thiocarbazate chemotype (2008), Bioorg. Med. Chem. Lett., 18, 3646-3651.
[Irie 2008a] Irie, O.; Ehara, T.; Iwasaki, A.; Yokokawa, F.; Sakaki, J.; Hirao, H.; Kanazawa, T.; Teno, N.; Horiuchi, M.; Umemura, I.; Gunji, H.; Masuya, K.; Hitomi, Y.; Iwasaki, G.; Nonomura, K.; Tanabe, K.; Fukaya, H.; Kosaka, T.; Snell, C.R.; Hallett, A. Discovery of selective and nonpeptidic cathepsin S inhibitors (2008), Bioorg. Med. Chem. Lett., 18, 3959-3962.
[Irie 2008b] Irie, O.; Yokokawa, F.; Ehara, T.; Iwasaki, A.; Iwaki, Y.; Hitomi, Y.; Konishi, K.; Kishida, M.; Toyao, A.; Masuya, K.; Gunji, H.; Sakaki, J.; Iwasaki, G.; Hirao, H.; Kanazawa, T.; Tanabe, K.; Kosaka, T.; Hart, T.W.; Hallett, A. 4-Amino-2-cyanopyrimidines: novel scaffold for nonpeptidic cathepsin S inhibitors (2008), Bioorg. Med. Chem. Lett., 18, 4642-4646.
[Irie 2008c] Irie, O.; Kosaka, T.; Kishida, M.; Sakaki, J.; Masuya, K.; Konishi, K.; Yokokawa, F.; Ehara, T.; Iwasaki, A.; Iwaki, Y.; Hitomi, Y.; Toyao, A.; Gunji, H.; Teno, N.; Iwasaki, G.; Hirao, H.; Kanazawa, T.; Tanabe, K.; Hiestand, P.C.; Malcangio, M.; Fox, A.J.; Bevan, S.J.; Yaqoob, M.; Culshaw, A.J.; Hart, T.W.; Hallet, A. Overcoming hERG issues for brain-penetrating cathepsin S inhibitors: 2-cyanopyrimidines. Part 2 (2008), Bioorg. Med. Chem. Lett., 18, 5280-5284.
[Beavers 2008] Beavers, M.P.; Myers, M.C.; Shah, P.P.; Purvis, J.E.; Diamond, S.L.; Cooperman, B.S.; Huryn, D.M.; Smith, A.B. Molecular docking of cathepsin L inhibitors in the binding site of papain (2008), J. Chem. Inf. Model., 48, 1464-1472.
[Ito 2009] Ito, H.; Watanabe, M.; Kim, Y.T.; Takahashi, K. Inhibition of rat liver cathepsins B and L by the peptide aldehyde benzyloxycarbonyl-leucyl-leucyl-leucinal and its analogues (2009), J. Enzyme Inhib. Med. Chem., 24, 279-286.
[Irie 2008d] Irie, O.; Kosaka, T.; Ehara, T.; Yokokawa, F.; Kanazawa, T.; Hirao, H.; Iwasaki, A.; Sakaki, J.; Teno, N.; Hitomi, Y.; Iwasaki, G.; Fukaya, H.; Nonomura, K.; Tanabe, K.; Koizumi, S.; Uchiyama, N.; Bevan, S.J.; Malcangio, M.; Gentry, C.; Fox, A.J.; Yaqoob, M.; Culshaw, A.J.; Allan Hallett, A.J. Discovery of orally bioavailable cathepsin S inhibitors for the reversal of neuropathic pain (2008), J. Med. Chem., 51, 5502-5505.
[Shah 2008] Shah, P.P.; Myers, M.C.; Beavers, M.P.; Purvis, J.E.; Jing, H.; Grieser, H.J.; Sharlow, E.R.; Napper, A.D.; Huryn, D.M.; Cooperman, B.S.; Smith, A.B.; Diamond, S.L. Kinetic characterization and molecular docking of a novel, potent, and selective slow-binding inhibitor of human cathepsin L (2008), Mol. Pharmacol., 74, 34-41.
[Haecker 2009] Haecker, H.G.; Grundmann, F.; Lohr, F.; Ottersbach, P.A.; Zhou, J.; Schnakenburg, G.; Guetschow, M. 2-Amino- and 2-alkylthio-4H-3,1-benzothiazin-4-ones: synthesis, interconversion and enzyme inhibitory activities (2009), Molecules, 14, 378-402.
[Park 2009] Park, Y.; Kong, J.Y.; Cho, H. A furanquinone from Paulownia tomentosa stem for a new cathepsin K inhibitor (2009), Phytother. Res., 23, 1485-1488.
[Kishore Kumar 2010] Kishore Kumar, G.D.; Chavarria, G.E.; Charlton-Sevcik, A.K.; Arispe, W.M.; Macdonough, M.T.; Strecker, T.E.; Chen, S.E.; Siim, B.G.; Chaplin, D.J.; Trawick, M.L.; Pinney, K.G. Design, synthesis, and biological evaluation of potent thiosemicarbazone based cathepsin L inhibitors (2010), Bioorg. Med. Chem. Lett., 20, 1415-1419.
[Shah 2010] Shah, P.P.; Wang, T.; Kaletsky, R.L.; Myers, M.; Puvis, J.E.; Jing, H.; Huryn, D.M.; Greenbaum, D.C.; Smith, A.B.; Bates, P.; Diamond, S.L. A small molecule oxocarbazate inhibitor of human cathepsin L blocks SARS and Ebola pseudotype virus infection into HEK 293T cells (2010), Mol. Pharmacol., 78, 319-324.
[Ramalho 2014] Ramalho, S.D.; De Sousa, L.R.; Nebo, L.; Maganhi, S.H.; Caracelli, I.; Zukerman-Schpector, J.; Lima, M.I.; Alves, M.F.; Da Silva, M.F.; Fernandes, J.B.; Vieira, P.C. Triterpenoids as novel natural inhibitors of human cathepsin L (2014), Chem. Biodivers., 11, 1354-1363.
[Steverding 2012] Steverding, D.; Sexton, D.W.; Wang, X.; Gehrke, S.S.; Wagner, G.K.; Caffrey, C.R. Trypanosoma brucei: chemical evidence that cathepsin L is essential for survival and a relevant drug target (2012), Int. J. Parasitol., 42, 481-488.
[Parker 2015] Parker, E.N.; Song, J.; Kishore Kumar, G.D.; Odutola, S.O.; Chavarria, G.E.; Charlton-Sevcik, A.K.; Strecker, T.E.; Barnes, A.L.; Sudhan, D.R.; Wittenborn, T.R.; Siemann, D.W.; Horsman, M.R.; Chaplin, D.J.; Trawick, M.L.; Pinney, K.G. Synthesis and biochemical evaluation of benzoylbenzophenone thiosemicarbazone analogues as potent and selective inhibitors of cathepsin L (2015), Bioorg. Med. Chem., 23, 6974-6992 .
[Jefferson 2016] Jefferson, T.; McShan, D.; Warfield, J.; Ogungbe, I.V. Screening and identification of inhibitors of Trypanosoma brucei cathepsin L with antitrypanosomal activity (2016), Chem. Biol. Drug Des., 87, 154-158 .
[de Sousa 2015] de Sousa, L.R.; Wu, H.; Nebo, L.; Fernandes, J.B.; da Silva, M.F.; Kiefer, W.; Schirmeister, T.; Vieira, P.C. Natural products as inhibitors of recombinant cathepsin L of Leishmania mexicana (2015), Exp. Parasitol., 156, 42-48 .